Possible Homo sapiens genes, matched automatically to the figure's text: ARID4B, COL6A1, COL6A2, COL6A3, COL6A5, COL6A6, COL7A1, COL8A1, COL8A2, COL9A1, COL9A2, COL9A3, COL10A1, COL11A1, COL11A2, COL12A1, COL13A1, COL14A1, COL15A1, COL16A1, COL17A1, COL18A1, COL19A1, COL20A1, COL21A1, COL22A1, COL23A1, COL24A1, COL25A1, COL26A1, COL27A1, COL28A1, COL1A1, COL1A2, COL4A1, COL4A2, COL4A3, COL4A4, COL4A5, COL4A6, COL5A1, COL5A2, COL5A3, MATN1, APRT, MFAP1, NT5C2, OPN1MW, OPN1MW2, OPN1MW3, WDTC1, ABL2, RERE, BCR, IGKV3D-20

Caption: a Raw and suppression-corrected (SC) peak intensities across chromatographic systems and uncleaned and cleaned ionization source conditions. b Metabolic pathways determined by ICMS before and after ion suppression correction. c Metabolic pathways determined by RPLC-MS before and after ion suppression correction. Data were drawn in SBGN (system biology graphical notation), Process Description (PD) and Activity Flow (AF) languages or Simple Interaction Format (SIF). Metabolites are color-coded based on the percent peak intensity. Raw = 12C raw; SC = 12C suppression corrected; Uncleaned+ uncleaned positive ion mode, clean+ clean positive ion mode, uncleaned- uncleaned negative ion mode, cleaned- cleaned negative ion mode. BCAA branched chain amino acid, PPP pentose phosphate pathway. Colors represent percent peak intensity as indicated by the color bar
Paper: Ion suppression correction and normalization for non-targeted metabolomics. Iqbal Mahmud, et al. Nat Commun. 2025;16(NA). PMC11794426, F5
Pathway figure: Global metabolic pathway analysis illustrating the effects of IROA ion suppression correction
